Pathway figure: Model for the regulation of interneuron subtype composition by local pyramidal neurons
Paper: Pyramidal neurons proportionately alter the identity and survival of specific cortical interneuron subtypes. Sherry Jingjing Wu, et al. bioRxiv. 2025 Aug 23;NA(NA). PMC11275907, F6

Caption: In the developing cortex, the subtype composition of local interneurons is quantitatively coupled to that of the surrounding pyramidal neuron (PN) population. In a Fezf2 mutant where deep-layer PNs are altered, this balance is maintained through two divergent mechanisms: SST interneurons adjust their numbers via programmed cell death, while PVALB interneurons undergo a cell fate transformation. This regulation is mediated by distinct PN-derived signals; the PVALB fate switch depends on spontaneous, tetanus toxin (TeNT)-sensitive vesicular release, while SST interneuron survival relies on TeNT-insensitive signals. Our analysis identifies the Wnt5a pathway as a top candidate for regulating PVALB interneurons and integrin-mediated signaling for SST interneurons
